Type: complex
Organism: Homo sapiens

Curated causal relations that act on it:
- TIMM13 (Mitochondrial import inner membrane translocase subunit Tim13) is a component of [this complex].
  Evidence (PMID 37272231; Homo sapiens): We demonstrate that hTim8a and hTim8b function in the assembly of cytochrome c oxidase (Complex IV). Using affinity enrichment mass spectrometry, we define the interaction network of hTim8a, hTim8b and hTim13, identifying subunits and assembly factors of the Complex IV COX2 module. These data suggest that hTim8a and hTim8b function in assembly of Complex IV via interactions with intermediate-assembly subcomplexes. We propose that hTim8-hTim13 complexes are auxiliary assembly factors involved in the formation of the Complex IV S3 subcomplex during assembly of mature Complex IV.
- TIMM8A (Mitochondrial import inner membrane translocase subunit Tim8 A) is a component of [this complex].
  Evidence (PMID 37272231; Homo sapiens): We demonstrate that hTim8a and hTim8b function in the assembly of cytochrome c oxidase (Complex IV). Using affinity enrichment mass spectrometry, we define the interaction network of hTim8a, hTim8b and hTim13, identifying subunits and assembly factors of the Complex IV COX2 module. These data suggest that hTim8a and hTim8b function in assembly of Complex IV via interactions with intermediate-assembly subcomplexes. We propose that hTim8-hTim13 complexes are auxiliary assembly factors involved in the formation of the Complex IV S3 subcomplex during assembly of mature Complex IV.

Regulated entity: TIM8A-TIM13 mitochondrial intermembrane space protein transporter complex
Identifier: SIGNOR-C707
Members: TIMM8A, TIMM13